pathway: Galactose metabolism

ModelSEED model template for microbial. Each reaction is followed by the functional roles that bring it into a model.

UDP-galactose <=> UDP-D-galacto-1,4-furanose (rxn00358; conditional)
  requires: UDP-galactopyranose mutase (EC 5.4.99.9)
H2O + Galactosylglycerol <=> Glycerol + Galactose (rxn00819; conditional)
NAD + Galactose <=> NADH + H+ + D-Galactono-1,4-lactone (rxn00810; conditional)
  requires: galactose 1-dehydrogenase (EC 1.1.1.48)
H2O + D-Galactono-1,4-lactone <=> H+ + D-Galactonate (rxn02174; conditional)
D-Galactonate => H2O + 2-Dehydro-3-deoxy-D-galactonate (rxn02173; conditional)
  requires: Galactonate dehydratase (EC 4.2.1.6) OR galactonate dehydratase (EC 4.2.1.6)
ATP + 2-Dehydro-3-deoxy-D-galactonate <=> ADP + H+ + 2-Dehydro-3-deoxy-D-galactonate 6-phosphate (rxn02429; conditional)
  requires: 2-dehydro-3-deoxygalactonokinase (EC 2.7.1.58)
2-Dehydro-3-deoxy-D-galactonate 6-phosphate <=> Pyruvate + Glyceraldehyde3-phosphate (rxn00783; conditional)
  requires: 2-dehydro-3-deoxyphosphogalactonate aldolase (EC 4.1.2.21)
D-Tagatose 1,6-biphosphate <=> Glycerone-phosphate + Glyceraldehyde3-phosphate (rxn00787; conditional)
  requires: Tagatose 1,6-bisphosphate aldolase (EC 4.1.2.40)
H2O + Epimelibiose <=> Galactose + D-Mannose (rxn00977; conditional)
NADP + Galactose <=> NADPH + H+ + D-Galactono-1,5-lactone (rxn00812; conditional)
  requires: galactose 1-dehydrogenase (NADP+) (EC 1.1.1.120) OR galactose 1-dehydrogenase (EC 1.1.1.48)
NAD + Galactose <=> NADH + H+ + D-Galactono-1,5-lactone (rxn12185; conditional)
  requires: aldose 1-dehydrogenase (EC 1.1.1.121) OR galactose 1-dehydrogenase (EC 1.1.1.48)
NADP + beta D-Galactose <=> NADPH + H+ + D-Galactono-1,5-lactone (rxn15128; gapfilling)
NADP + alpha-D-Galactose <=> NADPH + H+ + D-Galactono-1,5-lactone (rxn15129; gapfilling)
NAD + beta D-Galactose <=> NADH + H+ + D-Galactono-1,5-lactone (rxn15742; gapfilling)
NAD + alpha-D-Galactose <=> NADH + H+ + D-Galactono-1,5-lactone (rxn15743; gapfilling)
H2O + Melibiitol <=> Galactose + Sorbitol (rxn02093; conditional)
NADP + Galactose <=> NADPH + H+ + D-Galactono-1,4-lactone (rxn00813; conditional)
  requires: galactose 1-dehydrogenase (NADP+) (EC 1.1.1.120) OR galactose 1-dehydrogenase (EC 1.1.1.48)
NAD + beta D-Galactose <=> NADH + H+ + D-Galactono-1,4-lactone (rxn15124; gapfilling)
NAD + alpha-D-Galactose <=> NADH + H+ + D-Galactono-1,4-lactone (rxn15125; gapfilling)
NADP + beta D-Galactose <=> NADPH + H+ + D-Galactono-1,4-lactone (rxn15130; gapfilling)
NADP + alpha-D-Galactose <=> NADPH + H+ + D-Galactono-1,4-lactone (rxn15131; gapfilling)
N-Acetyl-D-chondrosamine + Protein N-pros-phosphohistidine <=> N-Acetyl-D-galactosamine 6-phosphate + Protein histidine (rxn11878; conditional)
H2O + N-Acetyl-D-galactosamine 6-phosphate <=> Acetate + D-Galactosamine 6-phosphate (rxn03504; conditional)
H2O + D-Galactosamine 6-phosphate <=> NH3 + D-Tagatose 6-phosphate (rxn11877; conditional)
ATP + D-Tagatose 6-phosphate <=> ADP + H+ + D-Tagatose 1,6-biphosphate (rxn02314; conditional)
  requires: (Tagatose-6-phosphate kinase (EC 2.7.1.144) AND 1-phosphofructokinase (EC 2.7.1.56)) OR 6-phosphofructokinase (EC 2.7.1.11)
CTP + D-Tagatose 6-phosphate <=> H+ + CDP + D-Tagatose 1,6-biphosphate (rxn02315; conditional)
UTP + D-Tagatose 6-phosphate <=> UDP + H+ + D-Tagatose 1,6-biphosphate (rxn02316; conditional)
ITP + D-Tagatose 6-phosphate <=> H+ + IDP + D-Tagatose 1,6-biphosphate (rxn02317; conditional)
D-Chondrosamine + Protein N-pros-phosphohistidine <=> D-Galactosamine 6-phosphate + Protein histidine (rxn11879; conditional)
H2O + Galactosylglycerol => Glycerol + beta D-Galactose (rxn15142; gapfilling)
NADH + H+ + beta D-Galactose <=> NAD + Dulcose (rxn15122; gapfilling)
NAD + Dulcose <=> NADH + H+ + D-Tagatose (rxn02095; conditional)
  requires: galactitol 2-dehydrogenase (EC 1.1.1.16)
ATP + D-Tagatose <=> ADP + H+ + D-Tagatose 6-phosphate (rxn02094; conditional)
6-Phospho-D-galactose <=> D-Tagatose 6-phosphate (rxn02318; conditional)
  requires: Galactose-6-phosphate isomerase, LacA subunit (EC 5.3.1.26) OR Galactose-6-phosphate isomerase, LacB subunit (EC 5.3.1.26)
NAD + Galactitol 1-phosphate <=> NADH + H+ + D-Tagatose 6-phosphate (rxn03856; conditional)
  requires: Galactitol-1-phosphate 5-dehydrogenase (EC 1.1.1.251) OR galactitol-1-phosphate 5-dehydrogenase (EC 1.1.1.251)
H2O + Galactosylglycerol => Glycerol + alpha-D-Galactose (rxn15143; gapfilling)
NADH + H+ + alpha-D-Galactose <=> NAD + Dulcose (rxn15123; gapfilling)
Dulcose + Protein N-pros-phosphohistidine <=> Galactitol 1-phosphate + Protein histidine (rxn06934; conditional)
H2O + Epimelibiose => alpha-D-Galactose + alpha-D-Mannose (rxn15179; conditional)
NADPH + H+ + alpha-D-Galactose <=> NADP + Dulcose (rxn15127; gapfilling)
NADH + H+ + Galactose <=> NAD + Dulcose (rxn11551; conditional)
  requires: aldehyde reductase (EC 1.1.1.21)
NADPH + H+ + Galactose <=> NADP + Dulcose (rxn11552; conditional)
  requires: aldehyde reductase (EC 1.1.1.21)
NADPH + H+ + beta D-Galactose <=> NADP + Dulcose (rxn15126; gapfilling)
H2O + Melibiitol => Sorbitol + beta D-Galactose (rxn15379; gapfilling)
H2O + O2 + beta D-Galactose => H2O2 + H+ + D-Galactonate (rxn15132; gapfilling)
H2O + Melibiitol => Sorbitol + alpha-D-Galactose (rxn15380; gapfilling)
H2O + O2 + alpha-D-Galactose => H2O2 + H+ + D-Galactonate (rxn15133; gapfilling)
N-Acetyl-beta-D-galactosamine + Protein N-pros-phosphohistidine => N-Acetyl-D-galactosamine 6-phosphate + Protein histidine (rxn15728; gapfilling)
D-Glucose + UDP-galactose <=> UDP + H+ + LACT (rxn00356; conditional)
LACT + Protein N-pros-phosphohistidine <=> Lactose-6-phosphate + Protein histidine (rxn06677; conditional)
H2O + Lactose-6-phosphate => beta-D-Glucose + 6-Phospho-D-galactose (rxn02332; conditional)
  requires: 6-phospho-beta-galactosidase (EC 3.2.1.85)
UDP-galactose + beta-D-Glucose <=> UDP + H+ + beta-Lactose (rxn15047; gapfilling)
beta-Lactose + Protein N-pros-phosphohistidine => Lactose-6-phosphate + Protein histidine (rxn15459; gapfilling)
H2O + Sucrose => D-Glucose + D-Fructose (rxn00575; conditional)
  requires: Oligo-1,6-glucosidase (EC 3.2.1.10)
H2O + O2 + Galactose <=> H2O2 + H+ + D-Galactonate (rxn00814; conditional)
  requires: galactose oxidase (EC 1.1.3.9)
H2O + Melibiose <=> D-Glucose + Galactose (rxn00817; conditional)
  requires: Alpha-galactosidase (EC 3.2.1.22)
H2O + Melitose => Sucrose + Galactose (rxn00818; conditional)
  requires: Alpha-galactosidase (EC 3.2.1.22)
Sucrose + Galactinol <=> L-Inositol + Melitose (rxn01738; conditional)
UDP-galactose + L-Inositol <=> UDP + H+ + Galactinol (rxn00888; conditional)
H2O + Galactinol <=> Galactose + L-Inositol (rxn00890; conditional)
Melitose + Galactinol <=> L-Inositol + Stachyose (rxn02451; conditional)
H2O + Stachyose => Galactose + Melitose (rxn02596; conditional)
  requires: Alpha-galactosidase (EC 3.2.1.22)
H2O + Melitose => D-Fructose + Melibiose (rxn01737; conditional)
  requires: Sucrose-6-phosphate hydrolase (EC 3.2.1.B3)
H2O + Melibiose => alpha-D-Galactose + alpha-D-Glucose (rxn15139; conditional)
UDP-galactose + alpha-D-Glucose <=> UDP + H+ + beta-Lactose (rxn15048; gapfilling)
H2O + beta-Lactose => beta D-Galactose + alpha-D-Glucose (rxn35560; gapfilling)
H2O + Melitose => Sucrose + beta D-Galactose (rxn15140; conditional)
H2O + Sucrose => D-Fructose + beta-D-Glucose (rxn15067; conditional)
H2O + Stachyose <=> D-Fructose + Manninotriose (rxn02597; conditional)
H2O + Manninotriose => Galactose + Melibiose (rxn03838; conditional)
  requires: Alpha-galactosidase (EC 3.2.1.22)
H2O + LACT => Galactose + alpha-D-Glucose (rxn15230; conditional)
  requires: beta-galactosidase (EC 3.2.1.23)
H2O + Sucrose => D-Fructose + alpha-D-Glucose (rxn15068; conditional)
H2O + Melitose => Sucrose + alpha-D-Galactose (rxn15141; conditional)
H2O + Manninotriose => alpha-D-Galactose + Melibiose (rxn15541; conditional)